Organism: Homo sapiens
Source: CORUM
Cell line: T47D cells
Purification: coimmunoprecipitation
Reference: PMID 12771131

Subunits (2):
- PGR (progesterone receptor): Progesterone receptor
- NCOR2 (nuclear receptor corepressor 2): Nuclear receptor corepressor 2

Complex: NCOR2-PGR complex
The progesterone receptor (PGR) agonist progesterone increases interaction between PGR and NCOR2 (SMRT).
Synonyms: SMRT-PGR complex
Functions: nucleus; regulation of DNA-templated transcription; cellular response to progesterone stimulus
Drugs: Using luciferase reporter gene experiments in HeLa cells, it was shown that (the non-FDA approved progesterone receptor ligand) promegestone (R5020) increases the activity of the NCOR2-PGR complex (PMID: 12771131). The partial progesterone receptor antagonist mifepristone (RU486) also increases the activity of the complex. However, NCOR2 acts as repressor of progesterone receptor transactivation activity.
